EC 3.2.1.132: chitosanase (BRENDA) (part 1 of 7)
Reaction: Endohydrolysis of beta-(1->4)-linkages between D-glucosamine residues in a partly acetylated chitosan
Class: Hydrolases > Glycosylases > Glycosidases, i.e. enzymes that hydrolyse O- and S-glycosyl compounds
Synonyms: actase, AsChi, Cel8A, ChA, CHI, ChiN, chitosan N-acetylglucosaminohydrolase, chitosanase 1, chitosanase II, ChiX, CHO, Cho-GG, ChoK, Chs1, Csn, Csn1, Csn2, CsnA, CsnB, CsnN174, Cto1, CtoA, Culf-Z, endo-chitosanase, endochitosanase, family 46 chitosanase, GH-75 chitosanase, ImmB-Z, MH-K1 chitosanase, More, mschito, N174 chitosanase, PgChP, SACTE_5457, SCO0677
KEGG pathways: Amino sugar and nucleotide sugar metabolism

Mayer, R.T.; McCollum, T.G.; Niedz R.P.; Hearn, C.J.; McDonald, R.E.; Berdis, E.; Doostdar, H. Characterization of seven basic endochitinases isolated from cell cultures of Citrus sinensis (L.) (1996), Planta, 200, 289-295.
Organisms: Citrus sinensis
Natural substrates and products: chitosan + H2O -> ?
Specific activity: 0.032 µmol/min/mg (enzyme HEWL); 0.055 µmol/min/mg (enzyme BCVC-4); 0.075 µmol/min/mg (enzyme BCVC-3); 0.087 µmol/min/mg (enzyme BCVC-5); 0.114 µmol/min/mg (enzyme BCVC-6); 0.567 µmol/min/mg (enzyme Yam); 1.291 µmol/min/mg (enzyme BCLVC); 3.411 µmol/min/mg (enzyme BCVC-1)
pH optimum: 5-5.2 (optimal at an ionic strength of 0.2)
pI: 10.3 (Spectra Phoresis 1000 CE, enzyme BCLVC); 10.5 (Spectra Phoresis 1000 CE, enzymes BCVC-1, BCVC-4, BCVC-5 and BCVC-6); 10.6 (Spectra Phoresis 1000 CE, enzymes BCVC-2 and BCVC-3)

Fenton, D.M.; Everleigh, D.E. Purification and mode of action of a chitosanase from Penicillium islandicum (1981), J. Gen. Microbiol., 126, 151-165.
Organisms: Talaromyces islandicus
Natural substrates and products: chitosan + H2O -> ?
Substrates and products: chitosan + H2O -> ? (polymers with 30% to 60% acetylation; product: with 60% acetylated chitosan as substrate a dimer is also found); chitosan + H2O -> ? (polymers with 30% to 60% acetylation; product: major oligomeric product from 30% acetylated chitosan is a trimer); chitosan + H2O -> ? (polymers with 30% to 60% acetylation; product: the products depend on the degree of acetylation of the polymer); chitosan + H2O -> ? (polymers containing equal proportions of acetylated and non-acetylated sugars are optimal for chitosanase activity; product: with 60% acetylated chitosan as substrate a dimer is also found); chitosan + H2O -> ? (polymers containing equal proportions of acetylated and non-acetylated sugars are optimal for chitosanase activity; product: major oligomeric product from 30% acetylated chitosan is a trimer); chitosan + H2O -> ? (polymers containing equal proportions of acetylated and non-acetylated sugars are optimal for chitosanase activity; product: the products depend on the degree of acetylation of the polymer); no activity with chitin (i.e. 100% acetylated chitosan); slow cleavage of: pentamer of N-acetylglucosamine, glucosamine oligomers; no activity with trimers or tetramers of N-acetylglucosamine, carboxymethylcellulose, dextran, galactan, polygalacturonic acid, laminaran, mucoran, pectin, pullulan, salicin, xylan, 4-nitrophenyl-beta-D-acetylglucosamine, 4-nitrophenyl-beta-D-glucosamine; no activity with colloidal chitin
Inhibitors (-): Cu2+; Hg2+; Tetramers of N-acetylglucosamine; Trimers of N-acetylglucosamine
KM: 1.4 mg/ml: 5% or 30% acetylated chitosan
Specific activity: 10 µmol/min/mg (after treatment with hydroxylapatite)
Localisation: extracellular
Post-translational modification: carbohydrate content is less than 0.5%
Subunits: monomer
Molecular weight: 30000 Da (gel filtration)
pH optimum: 4.5-6 (with 30% or 5% acetylated chitosan)
pH range: 4-6.5 (rapid drop in activity below pH 4.0 and above pH 6.5)
Temperature optimum: 45 °C
Thermal stability: 37 °C (denaturation in 1-2 h, stabilized by 1.0 mM Ca2+)

Uchida, Y.; Ohtakara, A. Chitosanase from Bacillus species (1988), Methods Enzymol., 161, 501-505.
Organisms: Bacillus sp. (in: Bacteria), Bacillus sp. (in: Bacteria) K-1, Bacillus sp. (in: Bacteria) No. 7-M
Protein: K-1; No. 7-M [Bacillus sp. (in: Bacteria)]; K-1 [Bacillus sp. (in: Bacteria) K-1]; No. 7-M [Bacillus sp. (in: Bacteria) No. 7-M]
Natural substrates and products: chitosan + H2O -> ? [Bacillus sp. (in: Bacteria)]
Substrates and products: carboxymethylcellulose + H2O -> ? (slow cleavage) [Bacillus sp. (in: Bacteria)]; chitosan + H2O -> ? (hydrolysis of: soluble chitosan; product: glucosamine oligomers with the degree of polymerization from 2 to 8 are produced during hydrolysis of soluble chitosan) [Bacillus sp. (in: Bacteria)]; chitosan + H2O -> ? (hydrolysis of: glycol chitosan; product: glucosamine oligomers with the degree of polymerization from 2 to 8 are produced during hydrolysis of soluble chitosan) [Bacillus sp. (in: Bacteria)]; no activity with chitin (i.e. 100% acetylated chitosan) [Bacillus sp. (in: Bacteria), Bacillus sp. (in: Bacteria) K-1, Bacillus sp. (in: Bacteria) No. 7-M]; no activity with glycol chitin [Bacillus sp. (in: Bacteria), Bacillus sp. (in: Bacteria) K-1, Bacillus sp. (in: Bacteria) No. 7-M]; no activity with powdered chitosan [Bacillus sp. (in: Bacteria), Bacillus sp. (in: Bacteria) K-1, Bacillus sp. (in: Bacteria) No. 7-M]; no activity with cellulose [Bacillus sp. (in: Bacteria), Bacillus sp. (in: Bacteria) K-1, Bacillus sp. (in: Bacteria) No. 7-M]; no activity with methylcellulose [Bacillus sp. (in: Bacteria), Bacillus sp. (in: Bacteria) K-1, Bacillus sp. (in: Bacteria) No. 7-M]; no activity with colloidal chitin [Bacillus sp. (in: Bacteria)]
KM: 2.0% glycol chitosan [Bacillus sp. (in: Bacteria)]; Km: 3.3% soluble chitosan [Bacillus sp. (in: Bacteria)]
Specific activity: 319 µmol/min/mg (after CM-Sephadex C-50 (II) chromatography) [Bacillus sp. (in: Bacteria)]
Subunits: monomer (1 * 41000, SDS-PAGE) [Bacillus sp. (in: Bacteria)]
Molecular weight: 30000 Da (gel filtration) [Bacillus sp. (in: Bacteria)]; 41000 Da (1 * 41000, SDS-PAGE) [Bacillus sp. (in: Bacteria)]
Temperature optimum: 50 °C [Bacillus sp. (in: Bacteria)]
Thermal stability: 50 °C (stable below, pH 6.0, 15 min) [Bacillus sp. (in: Bacteria)]; 60 °C (pH 6.0, 15 min, 40% loss of activity) [Bacillus sp. (in: Bacteria)]; 70 °C (pH 6.0, 15 min, complete loss of activity) [Bacillus sp. (in: Bacteria)]
Purification: No. 7-M [Bacillus sp. (in: Bacteria)]

Ohtakara, A. Chitosanase from Streptomyces griseus (1988), Methods Enzymol., 161, 505-510.
Organisms: Streptomyces griseus
Natural substrates and products: chitosan + H2O -> ?
Substrates and products: carboxymethylcellulose + H2O -> ?; carboxymethylchitosan + H2O -> ?; chitosan + H2O -> ? (hydrolysis of: soluble chitosan); chitosan + H2O -> ? (hydrolysis of: colloidal chitosan 80% deacetylated, not 100% deacetylated); chitosan + H2O -> ? (hydrolysis of: glycol chitosan); no activity with glycol chitin; no activity with colloidal chitin
Inhibitors (-): Ag+; Cu2+; Fe2+; Hg2+
KM: 0.18% carboxymethylcellulose; 0.21% glycol chitosan
Specific activity: 2.76 µmol/min/mg (after second Sephadex G-75 chromatography)
Subunits: x * 35000, SDS-PAGE
Molecular weight: 10000 Da (gel filtration); 35000 Da (x * 35000, SDS-PAGE)
pH optimum: 6.5 (carboxymethylcellulose hydrolysis); 8 (chitosanase activity)
pI: 9.7
Thermal stability: 37 °C (pH 6.0-8.0, stable, unstable at elevated temperatures)

Tominaga, Y.; Tsujisaka, Y. Purification and some enzymatic properties of the chitosanase from Bacillus R-4 which lyses Rhizopus cell walls (1975), Biochim. Biophys. Acta, 410, 145-155.
Organisms: Bacillus sp. (in: Bacteria), Bacillus sp. (in: Bacteria) K-1, Bacillus sp. (in: Bacteria) R-4
Protein: K-1; R-4 [Bacillus sp. (in: Bacteria)]; K-1 [Bacillus sp. (in: Bacteria) K-1]; R-4 [Bacillus sp. (in: Bacteria) R-4]
Natural substrates and products: chitosan + H2O -> ? [Bacillus sp. (in: Bacteria), Bacillus sp. (in: Bacteria) R-4, Bacillus sp. (in: Bacteria) K-1]
Substrates and products: chitosan + H2O -> ? (hydrolysis of: glycol chitosan) [Bacillus sp. (in: Bacteria), Bacillus sp. (in: Bacteria) R-4, Bacillus sp. (in: Bacteria) K-1]
Activators (+): Chelating agents (especially EDTA, activate) [Bacillus sp. (in: Bacteria)]
Inhibitors (-): Fe2+ [Bacillus sp. (in: Bacteria)]; Hg2+ [Bacillus sp. (in: Bacteria)]; L-cysteine [Bacillus sp. (in: Bacteria)]; monoiodoacetate [Bacillus sp. (in: Bacteria)]; Ni2+ [Bacillus sp. (in: Bacteria)]; p-chloromercuribenzoate [Bacillus sp. (in: Bacteria)]; reduced glutathione [Bacillus sp. (in: Bacteria)]; sulfhydryl reagents (glutathione or L-cysteine restores activity) [Bacillus sp. (in: Bacteria)]; Zn2+ [Bacillus sp. (in: Bacteria)]
Specific activity: 35.61 µmol/min/mg (after Sephadex G-75 chromatography) [Bacillus sp. (in: Bacteria)]
Molecular weight: 31000 Da (gel filtration) [Bacillus sp. (in: Bacteria)]
pH optimum: 5.6 [Bacillus sp. (in: Bacteria)]
Temperature optimum: 40 °C [Bacillus sp. (in: Bacteria)]
pI: 8.3 (isoelectric focusing) [Bacillus sp. (in: Bacteria)]
Thermal stability: 50 °C (stable) [Bacillus sp. (in: Bacteria)]; 70 °C (15 min, 30% loss of activity) [Bacillus sp. (in: Bacteria)]
Purification: R-4 [Bacillus sp. (in: Bacteria)]

Price, J.S.; Storck, R. Production, purification, and characterization of an extracellular chitosanase from Streptomyces (1975), J. Bacteriol., 124, 1574-1585.
Organisms: Streptomyces sp., Streptomyces sp. No. 6
Protein: No. 6 [Streptomyces sp., Streptomyces sp. No. 6]
Natural substrates and products: chitosan + H2O -> ? [Streptomyces sp., Streptomyces sp. No. 6]
Substrates and products: chitosan + H2O -> ? (product: diglucosamine and triglucosamine) [Streptomyces sp., Streptomyces sp. No. 6]; no activity with chitin (i.e. 100% acetylated chitosan) [Streptomyces sp., Streptomyces sp. No. 6]
Inhibitors (-): chitosan (soluble chitosan, above 0.5 g/l) [Streptomyces sp.]
KM: 0.688 mg/ml chitosan, at pH 5.5 [Streptomyces sp.]
Specific activity: 105 µmol/min/mg (diethylaminoethyl-cellulose eluate) [Streptomyces sp.]
Localisation: extracellular [Streptomyces sp.]
Post-translational modification: no glucosamine or other carbohydrate [Streptomyces sp.]
Subunits: monomer (1 * 26000, gel filtration) [Streptomyces sp.]
Molecular weight: 26000 Da (1 * 26000, gel filtration) [Streptomyces sp.]; 29000 Da (gel filtration) [Streptomyces sp.]
pH optimum: 4.5-6 (at 25°C) [Streptomyces sp.]
Temperature optimum: 60 °C [Streptomyces sp.]

Somashekar, D.; Joseph, R. Partial purification and properties of a novel chitosanase secreted by Rhodotorula gracilis (1992), Lett. Appl. Microbiol., 14, 1-4.
Organisms: Rhodotorula toruloides, Rhodotorula toruloides CFR-1
Protein: CFR-1 [Rhodotorula toruloides, Rhodotorula toruloides CFR-1]
Natural substrates and products: chitosan + H2O -> ? [Rhodotorula toruloides, Rhodotorula toruloides CFR-1]
Substrates and products: chitosan + H2O -> ? (product: chitosan of an average MW 36000 is reduced by the enzymatic catalysis to nearly one-fourth this size) [Rhodotorula toruloides, Rhodotorula toruloides CFR-1]
Metals and ions: Mn2+ (slight stimulation with MnCl2) [Rhodotorula toruloides]
Inhibitors (-): Cu2+ (CuSO4) [Rhodotorula toruloides]; Hg2+ (HgCl2) [Rhodotorula toruloides]; N-bromosuccinimide [Rhodotorula toruloides]; p-chloromercuribenzoate [Rhodotorula toruloides]
KM: 0.83 mg/ml chitosan [Rhodotorula toruloides]
Specific activity: 200 µmol/min/mg (after DE-52 chromatography) [Rhodotorula toruloides]
Localisation: extracellular [Rhodotorula toruloides]

Yabuki, M.; Uchiyama, A.; Suzuki, K.; Ando, A.; Fujii, T. Purification and properties of chitosanase from Bacillus circulans MH-K1 (1988), J. Gen. Appl. Microbiol., 34, 255-270.
Organisms: Niallia circulans, Niallia circulans MH-K1
Protein: MH-K1 [Niallia circulans, Niallia circulans MH-K1]
Natural substrates and products: chitosan + H2O -> ? [Niallia circulans, Niallia circulans MH-K1]
Substrates and products: carboxymethylchitosan + H2O -> ? [Niallia circulans]; chitosan + H2O -> ? (the smallest of the substrates is a tetramer of glucosamine; product: mixture of dimer and trimer of glucosamine) [Niallia circulans, Niallia circulans MH-K1]; chitosan + H2O -> ? (substrates with less than 40% deacetylation are not affected by the enzyme; product: mixture of dimer and trimer of glucosamine) [Niallia circulans, Niallia circulans MH-K1]; chitosan + H2O -> ? (most susceptible substrate is: 80% deacetylated chitosan; product: mixture of dimer and trimer of glucosamine) [Niallia circulans, Niallia circulans MH-K1]; chitosan + H2O -> ? (hydrolysis of: glycol chitosan; product: mixture of dimer and trimer of glucosamine) [Niallia circulans]; no activity with chitin (i.e. 100% acetylated chitosan) [Niallia circulans, Niallia circulans MH-K1]
Inhibitors (-): Cu2+ [Niallia circulans]; Hg2+ [Niallia circulans]; Ni2+ [Niallia circulans]; p-chloromercuribenzoate [Niallia circulans]; Zn2+ [Niallia circulans]
KM: 0.63 mg chitosan/ml [Niallia circulans]
Specific activity: 160 µmol/min/mg (after gel filtration) [Niallia circulans]
Localisation: extracellular [Niallia circulans]
Source tissue: culture medium [Niallia circulans]
Post-translational modification: glycoprotein [Niallia circulans]
Subunits: monomer (1 * 32000, SDS-PAGE) [Niallia circulans]
Molecular weight: 27000 Da (gel filtration) [Niallia circulans]; 32000 Da (1 * 32000, SDS-PAGE) [Niallia circulans]
pH optimum: 6.5 [Niallia circulans]
pH range: 4-8 (about 20% of maximal activity at pH 4 and 8) [Niallia circulans]
Temperature optimum: 50 °C (at pH 6.5) [Niallia circulans]
pI: 9.2 (density gradient column electrofocusing and acrylamide gel electrofocusing) [Niallia circulans]
Thermal stability: stable in this range [Niallia circulans]

Ando, A.; Noguchi, K.; Yanagi, M.; Shinoyama, H.; Kagawa, Y.; Hirata, H.; Yabuchi, M.; Fujii, T. Primary structure of chitosanase produced by Bacillus circulans MH-K1 (1992), J. Gen. Appl. Microbiol., 38, 135-144.
Organisms: Niallia circulans, Niallia circulans MH-K1
Protein: MH-K1 [Niallia circulans, Niallia circulans MH-K1]
Natural substrates and products: chitosan + H2O -> ? [Niallia circulans, Niallia circulans MH-K1]
Subunits: monomer (1 * 31000, SDS-PAGE) [Niallia circulans]
Molecular weight: 29020 Da (deduced from nucleotide sequence) [Niallia circulans]; 31000 Da (1 * 31000, SDS-PAGE) [Niallia circulans]
Cloning: expression in Escherichia coli [Niallia circulans]

Alfonso, C.; Martinez, M.J.; Reyes, F. Purification and properties of two endochitosanases from Mucor rouxii implicated in its cell wall degradation (1992), FEMS Microbiol. Lett., 95, 187-194.
Organisms: Amylomyces rouxii
Natural substrates and products: chitosan + H2O -> ?
Substrates and products: chitosan + H2O -> ? (hydrolysis of: chitosan extracted from Mucor rouxii cell walls; product: mixture of dimer, trimer and higher molecular weight oligomers of glucosamine)
Metals and ions: Ca2+ (activates enzyme B); K+ (activates enzyme A)
Inhibitors (-): acetate (enzyme A, enzyme B is not affected); chitosan (substrate inhibition, enzyme B); Cu2+; Hg2+; Mn2+; Pb2+; Sn2+
Specific activity: 42.7 µmol/min/mg (after second Mono Q HR 5/5 chromatography, enzyme A); 102.3 µmol/min/mg (after Superose 6 HR 10/30 chromatography, enzyme B)
Molecular weight: 63000 Da (enzyme B, gel filtration); 79000 Da (enzyme A, gel filtration)
pH optimum: 5
Temperature optimum: 50 °C (enzyme B); 55 °C (enzyme A)
Thermal stability: 30 °C (pH 5.0, 30 min, stable); 40 °C (pH 5.0, 30 min, stable); 60 °C (30 min, pH 5.0, complete inactivation)
Purification: 2 forms: A and B

Seino, H.; Tsukuda, K.; Shimasue, Y. Properties and action pattern of a chitosanase from Bacillus sp. PI-7S (1991), Agric. Biol. Chem., 55, 2421-2423.
Organisms: Bacillus sp. (in: Bacteria), Bacillus sp. (in: Bacteria) K-1, Bacillus sp. (in: Bacteria) PI-7S
Protein: K-1; PI-7S [Bacillus sp. (in: Bacteria)]; K-1 [Bacillus sp. (in: Bacteria) K-1]; PI-7S [Bacillus sp. (in: Bacteria) PI-7S]
Natural substrates and products: chitosan + H2O -> ? [Bacillus sp. (in: Bacteria), Bacillus sp. (in: Bacteria) K-1, Bacillus sp. (in: Bacteria) PI-7S]
Substrates and products: no activity with chitin (i.e. 100% acetylated chitosan) [Bacillus sp. (in: Bacteria), Bacillus sp. (in: Bacteria) K-1, Bacillus sp. (in: Bacteria) PI-7S]
Inhibitors (-): Ag+ [Bacillus sp. (in: Bacteria)]; Hg2+ [Bacillus sp. (in: Bacteria)]; p-chloromercuribenzoate [Bacillus sp. (in: Bacteria)]
Source tissue: culture medium [Bacillus sp. (in: Bacteria)]
Subunits: monomer (1 * 43000, SDS-PAGE) [Bacillus sp. (in: Bacteria)]
Molecular weight: 25000 Da (gel filtration) [Bacillus sp. (in: Bacteria)]; 43000 Da (1 * 43000, SDS-PAGE) [Bacillus sp. (in: Bacteria)]
Thermal stability: 45 °C (pH 6.8, 15 min, stable below) [Bacillus sp. (in: Bacteria)]
Purification: PI-7S [Bacillus sp. (in: Bacteria)]

Ouakfaoui, S.E.; Asselin, A. Multiple forms of chitosanase activities (1992), Phytochemistry, 31, 1513-1518.
Organisms: Campanula rotundifolia, Capsicum annuum, Citrus medica, Cucumis sativus, Hordeum vulgare, Onoclea sensibilis, Petroselinum crispum, Pisum sativum, Setaria italica, Solanum melongena, Thuja occidentalis, Triticum aestivum
Natural substrates and products: chitosan + H2O -> ? [Triticum aestivum, Hordeum vulgare, Pisum sativum, Petroselinum crispum, Cucumis sativus, Capsicum annuum, Solanum melongena, Setaria italica, Campanula rotundifolia, Citrus medica, Onoclea sensibilis, Thuja occidentalis]
Source tissue: fruit (best source of enzyme) [Cucumis sativus]; seed (best source of enzyme) [Triticum aestivum, Hordeum vulgare, Pisum sativum]
Subunits: x * 18000 + x * 22000, SDS-PAGE without reducing agent [Setaria italica]; x * 19000, SDS-PAGE without reducing agent [Campanula rotundifolia]; x * 23000 + x * 19000, SDS-PAGE without reducing agent [Pisum sativum]; x * 23000 + x * 22000 + x * 19000, SDS-PAGE without reducing agent [Solanum melongena]; x * 10000 + x * 16000 + x * 18000 + x * 20000, SDS-PAGE without reducing agent [Cucumis sativus]; x * 18000 + x * 21000, SDS-PAGE without reducing agent [Onoclea sensibilis]; x * 18000 + x * 19000, SDS-PAGE without reducing agent [Triticum aestivum]; x * 19000 + x * 22000, SDS-PAGE without reducing agent [Thuja occidentalis]
Molecular weight: 10000 Da (x * 10000 + x * 16000 + x * 18000 + x * 20000, SDS-PAGE without reducing agent) [Cucumis sativus]; 16000 Da (x * 10000 + x * 16000 + x * 18000 + x * 20000, SDS-PAGE without reducing agent) [Cucumis sativus]; 18000 Da (x * 18000 + x * 22000, SDS-PAGE without reducing agent) [Setaria italica]; 18000 Da (x * 10000 + x * 16000 + x * 18000 + x * 20000, SDS-PAGE without reducing agent) [Cucumis sativus]; 18000 Da (x * 18000 + x * 21000, SDS-PAGE without reducing agent) [Onoclea sensibilis]; 18000 Da (x * 18000 + x * 19000, SDS-PAGE without reducing agent) [Triticum aestivum]; 19000 Da (x * 19000, SDS-PAGE without reducing agent) [Campanula rotundifolia]; 19000 Da (x * 23000 + x * 19000, SDS-PAGE without reducing agent) [Pisum sativum]; 19000 Da (x * 23000 + x * 22000 + x * 19000, SDS-PAGE without reducing agent) [Solanum melongena]; 19000 Da (x * 18000 + x * 19000, SDS-PAGE without reducing agent) [Triticum aestivum]; 19000 Da (x * 19000 + x * 22000, SDS-PAGE without reducing agent) [Thuja occidentalis]; 20000 Da (x * 10000 + x * 16000 + x * 18000 + x * 20000, SDS-PAGE without reducing agent) [Cucumis sativus]; 21000 Da (x * 18000 + x * 21000, SDS-PAGE without reducing agent) [Onoclea sensibilis]; 22000 Da (x * 18000 + x * 22000, SDS-PAGE without reducing agent) [Setaria italica]; 22000 Da (x * 23000 + x * 22000 + x * 19000, SDS-PAGE without reducing agent) [Solanum melongena]; 22000 Da (x * 19000 + x * 22000, SDS-PAGE without reducing agent) [Thuja occidentalis]; 23000 Da (x * 23000 + x * 19000, SDS-PAGE without reducing agent) [Pisum sativum]; 23000 Da (x * 23000 + x * 22000 + x * 19000, SDS-PAGE without reducing agent) [Solanum melongena]

Boucher, I.; Dupuy, A.; Vidal, P.; Neugebauer, W.A.; Brzezinski, R. Purification and characterization of a chitosanase from Streptomyces N174 (1992), Appl. Microbiol. Biotechnol., 38, 188-193.
Organisms: Streptomyces sp.
Protein: N174
Natural substrates and products: chitosan + H2O -> ?
Substrates and products: chitosan + H2O -> ? (the smallest of the substrates is a tetramer of glucosamine; product: mixture of dimer and trimer of glucosamine); no activity with chitin (i.e. 100% acetylated chitosan)
KM: 0.088 mg/ml chitosan
Specific activity: 59.8 µmol/min/mg (after Bio-Gel A 0.5 M chromatography)
pH optimum: 5.5
pH range: 4-6
Temperature optimum: 65 °C
Thermal stability: 37 °C (stable); 40 °C (rapid decrease of activity above)

Okajima, S.; Ando, A.; Shinoyama, H.; Fujii, T. Purification and characterization of an extracellular chitosanase produced by Amycolatopsis sp. CsO-2 (1994), J. Ferment. Bioeng., 77, 617-620.
Organisms: Amycolatopsis sp.
Protein: CsO-2
Natural substrates and products: chitosan + H2O -> ?
Substrates and products: chitosan + H2O -> ? (most susceptible substrate is: 100% deacetylated chitosan); chitosan + H2O -> ? (deacetylation degree from 70% to 100%); no activity with chitin (i.e. 100% acetylated chitosan); no activity with glucosamine dimer and trimer; degrades glucosamine tetramer to dimer and pentamer and to dimer and trimer
Inhibitors (-): Hg2+; N-bromosuccinimide; p-chloromercuribenzoate
Localisation: extracellular
Subunits: monomer (1 * 27000, SDS-PAGE)
Molecular weight: 27000 Da (gel filtration)
Temperature optimum: 55 °C (pH 5.3)
Thermal stability: stable; 50 °C (60 min, stable); 60 °C (60 min, 40% loss of activity); 70 °C (60 min, 70% loss of activity); 80 °C (60 min, 80% loss of activity); 100 °C (10 min, 50% loss of activity)

Pelletier, A.; Sygusch, J. Purification and characterization of three chitosanase activities from Bacillus megaterium P1 (1990), Appl. Environ. Microbiol., 56, 844-848.
Organisms: Priestia megaterium
Protein: three isoforms, chitosanase A, 43 kilodalton, is highly specific for chitosan and represents the major chitosan-hydrolyzing species. Chitosanases B, 39.5 kilodalton, and C, 22 kilodalton, correspond to minor activities and possess comparable specific activities toward chitosan, chitin, and cellulose
Natural substrates and products: chitosan + H2O -> ?
Substrates and products: carboxymethylcellulose + H2O -> ? (substrate for isoforms B, C); chitin + H2O -> ? (substrate for isoform B, C); chitosan + H2O -> ? (specific substrate, isoform A); chitosan + H2O -> ? (enzyme A is highly specific for chitosan, enzyme B and C possess comparable specific activities towards chitosan, chitin and cellulose; product: glucosamine oligomers, predominantly dimers and trimers)
Inhibitors (-): chitosan (substrate inhibition, isoform A)
KM: 0.8 mg/ml chitosan; at pH 5.6, 22°C, Km value 0.8 mg per ml, isoform A
Specific activity: 154.8 µmol/min/mg (isoform A, pH 5.6, 22°C); 163.8 µmol/min/mg (after Mono-S cation exchange chromatography with 0.06 to 0.08 M KCl)
Subunits: x * 43000, enzyme B, SDS-PAGE; x * 22000, enzyme C, SDS-PAGE
Molecular weight: 22000 Da (x * 22000, enzyme C, SDS-PAGE); 43000 Da (x * 43000, enzyme B, SDS-PAGE)
pH range: 4.5-6.5 (isoform A)
Temperature optimum: 50 °C; 50 °C (enzyme A)
Thermal stability: 45 °C (isoform A, stable up to)
Storage: -20°C, 50% glycerol, stable for at least 6 months
Purification: 3 enzymes: A, B and C

Sakai, K.; Katsumi, R.; Isobe, A.; Nanjo, F. Purification and hydrolytic action of a chitosanase from Nocardia orientalis (1991), Biochim. Biophys. Acta, 1079, 65-72.
Organisms: Amycolatopsis orientalis
Natural substrates and products: chitosan + H2O -> ?
Substrates and products: chitosan + H2O -> ? (enzyme is capable of cleaving between glucosamine and glucosamine or N-acetylglucosamine, but not cleaving between N-acetylglucosamine and glucosamine; product: mixture of dimer and trimer of glucosamine); chitosan + H2O -> ? (the smallest of the substrates is a tetramer of glucosamine; product: mixture of dimer and trimer of glucosamine); chitosan + H2O -> ? (most susceptible substrates are: chitohexaose and chitoheptaose; product: mixture of dimer and trimer of glucosamine)
Specific activity: 61.4 µmol/min/mg (after Sephadex G-75 chromatography)
Source tissue: culture filtrate
pH optimum: 5-6
pH range: 4.5-6.5 (more than 80% of activity maximum at pH 4.5 and 6.5)
Temperature optimum: 50 °C
Thermal stability: 40 °C (15 min, stable up to); 80 °C (15 min, 55% loss of activity)

Osswald, W.F.; McDonald, R.E.; Niedz, R.P.; Shapiro, J.P.; Mayer, R.T. Quantitative fluorometric analysis of plant and microbial chitosanases (1992), Anal. Biochem., 204, 40-46.
Organisms: Citrus sinensis, Streptomyces griseus
Natural substrates and products: chitosan + H2O -> ? [Streptomyces griseus, Citrus sinensis]
Specific activity: 89.6 µmol/min/mg (desalted extraction) [Streptomyces griseus]
Source tissue: callus [Streptomyces griseus, Citrus sinensis]

Fukamizo, T.; Ohkawa, T.; Ikeda, Y.; Goto, S. Specificity of chitosanase from Bacillus pumilus (1994), Biochim. Biophys. Acta, 1205, 183-188.
Organisms: Bacillus pumilus, Bacillus pumilus Bn-262
Protein: Bn-262 [Bacillus pumilus, Bacillus pumilus Bn-262]
Natural substrates and products: chitosan + H2O -> ? [Bacillus pumilus, Bacillus pumilus Bn-262]
Substrates and products: chitosan + H2O -> ? (specificity; product: mixture of dimer and trimer of glucosamine) [Bacillus pumilus, Bacillus pumilus Bn-262]

Yamasaki, Y.; Hayashi, I.; Ohta, Y.; Nakagawa, T.; Kawamukai, M.; Matsuda, H. Purification and mode of action of chitosanolytic enzyme from Enterobacter sp. G-1 (1993), Biosci. Biotechnol. Biochem., 57, 444-449.
Organisms: Enterobacter sp.
Natural substrates and products: chitosan + H2O -> ?
Substrates and products: chitosan + H2O -> ? (hydrolysis of: colloidal chitosan 80% deacetylated, not 100% deacetylated; product: GlcNAc4-6 and colloidal chitin are hydrolyzed to GlcNAc2); chitosan + H2O -> ? (hydrolysis of: colloidal chitosan 80% deacetylated, not 100% deacetylated; product: the main cleavage site with GlcNAc3-6 is the second linkage from the non-reducing end, based on the pattern of pNp-GlcNAc2-5); chitosan + H2O -> ? (hydrolysis of: colloidal chitosan 80% deacetylated, not 100% deacetylated; product: colloidal chitosan is hydrolyzed to GlcNAc2 and to similar partially N-acetylated chitooligosaccharides); colloidal chitin + H2O -> ?; glycol chitin + H2O -> ?; N-acetyl-chitooligosaccharides + H2O -> ?
Specific activity: 5.84 µmol/min/mg (after Sephadex G-100 chromatography)
Subunits: x * 50000, SDS-PAGE
Molecular weight: 50000 Da (x * 50000, SDS-PAGE)
Temperature optimum: 50 °C
Thermal stability: 20 °C (stable)

Shimosaka, M.; Nogawa, M.; Ohno, Y.; Ozaki, M. Chitosanase from the plant pathogenic fungus, Fusarium solani f. sp. phaseoli. Purification and some properties (1993), Biosci. Biotechnol. Biochem., 57, 231-235.
Organisms: Fusarium solani
Protein: f. sp. phaseoli SUF386
Natural substrates and products: chitosan + H2O -> ?
Substrates and products: chitopentaose + H2O -> ?; chitosan + H2O -> ? (deacetylation degree from 70% to 100%); chitosan + H2O -> ? (hydrolysis of: glycol chitosan)
Source tissue: culture filtrate
pH optimum: 5.6
Temperature optimum: 40 °C
Purification: f. sp. phaseoli

Yoshihara, K.; Hosokawa, J.; Kubo, T.; Nishiyama, M.; Koba, Y. Purification and properties of a chitosanase from Pseudomonas sp. H-14 (1992), Biosci. Biotechnol. Biochem., 56, 972-973.
Organisms: Pseudomonas sp., Pseudomonas sp. H-14
Protein: H-14 [Pseudomonas sp., Pseudomonas sp. H-14]
Natural substrates and products: chitosan + H2O -> ? [Pseudomonas sp., Pseudomonas sp. H-14]
Substrates and products: chitosan + H2O -> ? (high substrate specificity for highly deacetylated chitosan; product: mixture of dimer and trimer of glucosamine) [Pseudomonas sp., Pseudomonas sp. H-14]
Specific activity: 51.8 µmol/min/mg (after TSKgel G2000SWXL chromatography) [Pseudomonas sp.]
Subunits: x * 35000, SDS-PAGE [Pseudomonas sp.]
Molecular weight: 35000 Da (x * 35000, SDS-PAGE) [Pseudomonas sp.]
pH optimum: 4 [Pseudomonas sp.]

Izume, M.; Nagae, S.; Kawagishi, H.; Mitsutomi, M.; Ohtakara, A. Action pattern of Bacillus sp. no. 7-M chitosanase on partially N-acetylated chitosan (1992), Biosci. Biotechnol. Biochem., 56, 448-453.
Organisms: Bacillus sp. (in: Bacteria), Bacillus sp. (in: Bacteria) K-1, Bacillus sp. (in: Bacteria) No. 7-M
Protein: K-1; No. 7-M [Bacillus sp. (in: Bacteria)]; K-1 [Bacillus sp. (in: Bacteria) K-1]; No. 7-M [Bacillus sp. (in: Bacteria) No. 7-M]
Natural substrates and products: chitosan + H2O -> ? [Bacillus sp. (in: Bacteria), Bacillus sp. (in: Bacteria) K-1, Bacillus sp. (in: Bacteria) No. 7-M]
Substrates and products: chitosan + H2O -> ? (enzyme is absolutely specific towards the GlcN-GlcN bonds in partially N-acetylated chitosan and at least three GlcN residues are necessary to hydrolyze chitosan) [Bacillus sp. (in: Bacteria), Bacillus sp. (in: Bacteria) K-1, Bacillus sp. (in: Bacteria) No. 7-M]

Marcotte, E.; Hart, P.J.; Boucher, I.; Brzezinski, R.; Robertus, J.D. Crystallization of a chitosanase from Streptomyces N174 (1993), J. Mol. Biol., 232, 995-996.
Organisms: Streptomyces sp.
Protein: N174
Natural substrates and products: chitosan + H2O -> ?
Crystal structure: hanging drop crystallization with 30 mg/ml protein in 20 mM acetate, pH 5.5 mixed with 0.1 volume of a 0.5 M potassium phosphate, 20% w/v PEG 8000 solution, monoclinic space group P21

Osswald, W.F.; Shapiro, J.P.; McDonald, R.E.; Niedz, R.P.; Mayer, R.T. Some citrus chitinases also possess chitosanase activities (1993), Experientia, 49, 888-892.
Organisms: Citrus sinensis
Natural substrates and products: chitosan + H2O -> ?
Substrates and products: colloidal chitin + H2O -> ?
Source tissue: callus
Subunits: x * 30500, SDS-PAGE
Molecular weight: 30500 Da (x * 30500, SDS-PAGE)
Purification: 2 isoforms: A1-CF1 and A1-CF2

Osswald, W.F.; Shapiro, J.P.; Doostdiar, H.; McDonald, R.E.; Niedz, R.P.; Nairn, C.J.; Hearn, C.J.; Mayer, R.T. Identification and characterization of acidic hydrolases with chitinase and chitosanase activities from sweet orange callus tissue (1994), Plant Cell Physiol., 35, 811-820.
Organisms: Citrus sinensis
Natural substrates and products: chitosan + H2O -> ?
Substrates and products: colloidal chitin + H2O -> ?
pH optimum: 5
Thermal stability: 60 °C (stable up to)

Aruchami, M.; Gowri, N.; Rajulu, G.S. Detection and characterization of chitosanase from termites (1982), Chitin Chitosan, Proceeding Int. Conf. , 2nd (Hirano, S. , Tokura, S. , eds. ) Jpn. Soc. Chitin Chitosan, Tottori, Japan, 131-141.
Organisms: Macrotermes estherae
Protein: workers, soldiers, males, winged females
Natural substrates and products: chitosan + H2O -> ?
Source tissue: midgut secretion
Molecular weight: 31000 Da (enzyme from males and winged females); 35000 Da (enzyme from soldiers); 40000 Da (enzyme from workers)
pH optimum: 4.9 (enzyme from males); 5.3 (enzyme from winged females); 5.8 (enzyme from soldiers); 6.2 (enzyme from workers)

Zhu, X.F.; Wu, X.Y.; Dai, Y. Fermentation conditions and properties of a chitosanase from Acinetobacter sp. C-17 (2003), Biosci. Biotechnol. Biochem., 67, 284-290.
Organisms: Acinetobacter sp., Acinetobacter sp. C-17
Protein: C-17 [Acinetobacter sp., Acinetobacter sp. C-17]
Natural substrates and products: chitosan + H2O -> ? [Acinetobacter sp., Acinetobacter sp. C-17]
Localisation: extracellular [Acinetobacter sp.]
Subunits: x * 35400, SDS-PAGE [Acinetobacter sp.]
Molecular weight: 35400 Da (x * 35400, SDS-PAGE) [Acinetobacter sp.]
pH optimum: 7 [Acinetobacter sp.]
Temperature optimum: 36 °C [Acinetobacter sp.]
pH stability: 5-8 (stable at this range) [Acinetobacter sp.]
Thermal stability: 30-40 °C (stable at this range) [Acinetobacter sp.]